# D-arabinonate hydro-lyase
KEGG reaction R03032

Equation:
D-Arabinonate <=> 2-Dehydro-3-deoxy-D-xylonate + H2O

Compounds:
* H2O (C00001, H2O)
* D-Arabinonate (C00878, C5H10O6)
* 2-Dehydro-3-deoxy-D-xylonate (C03826, C5H8O5)

Substrate-product pairs:
* D-Arabinonate / 2-Dehydro-3-deoxy-D-xylonate (RC00543)

Pathways:
* Ascorbate and aldarate metabolism (map00053)
* Metabolic pathways (map01100)

Enzymes:
* arabinonate dehydratase (EC 4.2.1.5)

Orthologs:
* D-arabinonate dehydratase (araD, K01683)

Cross-references:
* RHEA: 21839
